# LF2+RPS27A
Organism: Homo sapiens
Identifier: complex of P0C725_P62979

Regulation collected from pathway and interaction resources:
- ADRM1+PSMA1+PSMA2+PSMA3+PSMA4+PSMA5+PSMA6+PSMA7+PSMB1+PSMB2+PSMB3+PSMB4+PSMB5+PSMB6+PSMB7+PSMC1+PSMC2+PSMC3+PSMC4+PSMC5+PSMC6+PSMD1+PSMD11+PSMD12+PSMD13+PSMD14+PSMD2+PSMD3+PSMD4+PSMD6+PSMD7+PSMD8+SEM1 complex inhibits LF2+RPS27A [SIGNOR; PMID 15571818]